Pathway figure: L-Carnitine and acetyl-L-carnitine roles and neuroprotection in developing brain
Paper: L-Carnitine and acetyl-L-carnitine roles and neuroprotection in developing brain. Gustavo C. Ferreira, et al. Neurochem Res. ;42(6):1661-1675. PMC5621476, F1

Caption: In the first step of L-carnitine biosynthesis, a lysine residue bound to some proteins is post-translationally methylated by a methyltransferase (enzyme 1) to form a 6-N-trimethyllysine residue. The methyl groups are transferred from S-adenosylmethionine yielding S-adenosylhomocysteine and the methylated lysine. After lysosomal proteolytic release of the 6-N-trimethyllysine residue, 6-N-trimethyllysine is then metabolized by 6-N-trimethyllysine dioxygenase (enzyme 2) leading to the formation of the hydroxylated metabolite, 3-hydroxy-6-N-trimethyllysine. 3-hydroxy-6-N-trimethyllysine aldolase (enzyme 3) splits 3-hydroxy-6-N-trimethyllysine into glycine plus 4-N-trimethylaminobutyraldehyde, which is further dehydrogenated to 4-N-trimethylaminobutyrate (also known as γ-butyrobetaine) by 4-N-trimethylaminobutyraldehyde dehydrogenase (enzyme 4). The enzymes mentioned in these steps are ubiquitously expressed; therefore, γ-butyrobetaine can be produced in many tissues. The last step in carnitine synthesis is the hydroxylation of γ-butyrobetaine by γ-butyrobetaine dioxygenase (enzyme 5) forming 3-hydroxy-4-N-trimethylaminobutyrate (carnitine). The presence of γ-butyrobetaine dioxygenase is restricted to kidney, liver, and brain, therefore the complete pathway for endogenous carnitine biosynthesis only occurs in these tissues.
